# Fucose-1-phosphate guanylyltransferase (gene FPGT, UniProt O14772, HMDBP00254, locus 1p31.1); also called GDP-L-fucose diphosphorylase, GDP-L-fucose pyrophosphorylase

Organism: Homo sapiens
EC: 2.7.7.30
Location: Cytoplasm
General function: Involved in fucose-1-phosphate guanylyltransferase acti
Specific function: Catalyzes the formation of GDP-L-fucose from GTP and L-fucose-1-phosphate. Functions as a salvage pathway to reutilize L-fucose arising from the turnover of glycoproteins and glycolipids.
Domains: Fucokinase (PF07959)

## Reactions
reaction R01951 (experimental data)

## Associated metabolites
GDP-L-fucose; Fucose 1-phosphate; Guanosine triphosphate; Pyrophosphate; Phosphate; Guanosine diphosphate

## Pathways
Amino sugar and nucleotide sugar metabolism (map00520); Fructose and mannose metabolism (map00051); Fructose and mannose metabolism (map00051); Fructose intolerance, hereditary (SMP00725); Fructosuria (SMP00561)

## Gene Ontology
Biological process: fucose metabolic process
Cellular component: cytoplasm
Molecular function: GTP binding; catalytic activity; fucose-1-phosphate guanylyltransferase activity; nucleotidyltransferase activity; transferase activity, transferring phosphorus-containing groups

## References
PMID 15489334, PMID 19413330, PMID 9804772